Complex: Kir3.2 homotetramer complex
Species: Mus musculus
Database: CORUM
Functions: cation transmembrane transporter activity; cation transport; ion channel activity
Purification: affinity chromatography technologies
Reference: PMID 15723059

Subunits (1):
- Kcnj6 (potassium inwardly-rectifying channel, subfamily J, member 6): G protein-activated inward rectifier potassium channel 2
